A lipid-related gene of Drosophila melanogaster (LIPID MAPS Proteome Database).

Similarity: Belongs to the acyl-CoA oxidase family.
GO function: acyl-CoA dehydrogenase activity (IEA); acyl-CoA oxidase activity (IEA); flavin adenine dinucleotide binding (IEA)
GO process: fatty acid beta-oxidation (IEA); phagocytosis (IMP)
GO component: peroxisome (ISM)
Domains: Acyl-CoA dehydrogenase/oxidase C-terminal; Acyl-CoA dehydrogenase/oxidase, N-terminal and middle domain; Acyl-CoA oxidase; Acyl-CoA oxidase, C-terminal; Acyl-CoA oxidase/dehydrogenase, central domain

The entry described above is CG9527, CG9527 gene product from transcript CG9527-RD (Drosophila melanogaster).